Caption: Effects of glucose on lipid partitioning in the β-cell. In the presence of elevated glucose and fatty-acid (FA) levels, the increase in cytosolic malonyl-CoA resulting from glucose metabolism inhibits the enzyme CPT-1. Transport of LC-CoA in the mitochondria is reduced, and the esterification pathway is activated, leading to cytosolic accumulation of lipid-derived signaling molecules such as ceramide, diglycerides (DG), phosphatidic acid (PA), phospholipids (PL), and triglycerides (TG).
Paper: Glucolipotoxicity: Fuel Excess and β-Cell Dysfunction. Vincent Poitout, et al. Endocr Rev. 2008 May;29(3):351-366. PMC2528858, F3
Pathway figure: Effects of glucose on lipid partitioning in the Beta-cell
